SNORD114-22 (Homo sapiens): relations recorded in Comparative Toxicogenomics Database

SNORD114-22 is affected by Lactic Acid [PMID 30851411]; benzo[a]pyrene [PMID 27901495]; bisphenol A [PMID 31601247]; fulvestrant [PMID 31601247]; methylisothiazolinone [PMID 31629900].